enabled by ccdc57 Xtro
Organism: Xenopus tropicalis
Type: Gene Ontology causal activity model
Gene products: ccdc57

Activities:
1. activity of ccdc57 [mutant phenotype: PMID 41758249]
   part of: left/right pattern formation [PMID 41758249]
2. activity of ccdc57 [morpholino experiment: PMID 41758249]
   part of: epithelial cilium movement involved in extracellular fluid movement [PMID 41758249]